Type: protein
Organism: Homo sapiens

Curated causal relations that act on it:
- Ub:E2 (complex: E2 conjugating enzyme, Ubiquitin) up-regulates the activity of [this protein] by ubiquitination.
  Evidence (PMID 34199813; Homo sapiens): The ubiquitination process is mediated sequentially by three classes of enzymes consisting of a Ub-activating enzyme E1, a Ub-conjugating enzyme E2, and a Ub ligase E3. Ub is first activated by E1 in an adenosine 5′-triphosphate (ATP)-dependent manner t

Regulated entity: MIB2
Identifier: Q96AX9
Protein name: E3 ubiquitin-protein ligase MIB2